Data on one enzyme class from the literature (BRENDA) (part 1 of 2)
Natural substrates and products in Homo sapiens: alpha1-antitrypsin null + H2O -> ? + D-mannose [Hosokawa 2007]; generating the signal that targets misfolded glycoproteins for endoplasmic reticulum-associated protein degradation (ERAD) [Hosokawa 2007]; alpha-D-mannopyranosyl-(1,2)-alpha-D-mannopyranosyl-(1,2)-alpha-D-mannopyranosyl-(1,3)-[alpha-D-mannopyranosyl-(1,2)-alpha-D-mannopyranosyl-(1,3)-[alpha-D-mannopyranosyl-(1,2)-alpha-D-mannopyranosyl-(1,6)]-alpha-D-mannopyranosyl-(1,6)]-beta-D-mannopyranosyl-(1,4)-2-(acetylamino)-2-deoxy-beta-D-glucopyranosyl-(1,4)-2-(acetylamino)-2-deoxy-beta-D-glucopyranose + H2O -> alpha-D-mannopyranosyl-(1,2)-alpha-D-mannopyranosyl-(1,2)-alpha-D-mannopyranosyl-(1,3)-[alpha-D-mannopyranosyl-(1,3)-[alpha-D-mannopyranosyl-(1,2)-alpha-D-mannopyranosyl-(1,6)]-alpha-D-mannopyranosyl-(1,6)]-beta-D-mannopyranosyl-(1,4)-2-(acetylamino)-2-deoxy-beta-D-glucopyranosyl-(1,4)-2-(acetylamino)-2-deoxy-beta-D-glucopyranose + D-mannose [Mulakala 2007]
Substrates and products in Homo sapiens: Manalpha(1-2)Manalpha(1-6)(Manalpha(1-2)Manalpha(1-3))Manalpha(1-6)Manalpha(1-2)Manalpha(1-2)Manalpha(1-3)Manbeta(1-4)GlcNAc + 4 H2O -> (Man)5GlcNAc + 4 D-mannose (product: product is Man8GlcNAc) [Gonzalez 1999]; alpha-D-Man-(1->2)-alpha-D-Man-(1->2)-alpha-D-Man-(1->3)-[alpha-D-Man-(1->2)-alpha-D-Man-(1->3)-[alpha-D-Man-(1->2)-alpha-D-Man-(1->6)]-alpha-D-Man-(1->6)]-alpha-D-Man-(1->4)-beta-D-GlcNAc-(1->4)-beta-D-GlcNAc-2-pyridylamine + H2O -> alpha-D-Man-(1->2)-alpha-D-Man-(1->2)-alpha-D-Man-(1->3)-[alpha-D-Man-(1->3)-[alpha-D-Man-(1->2)-alpha-D-Man-(1->6)]-alpha-D-Man-(1->6)]-alpha-D-Man-(1->4)-beta-D-GlcNAc-(1->4)-beta-D-GlcNAc-2-pyridylamine + D-mannopyranose (pyridylamine-tagged Man9GlcNAc2) [Karaveg 2005]; alpha1-antitrypsin null + H2O -> alpha-D-mannopyranosyl-(1,2)-alpha-D-mannopyranosyl-(1,2)-alpha-D-mannopyranosyl-(1,3)-[alpha-D-mannopyranosyl-(1,2)-alpha-D-mannopyranosyl-(1,3)-[alpha-D-mannopyranosyl-(1,2)-alpha-D-mannopyranosyl-(1,6)]-alpha-D-mannopyranosyl-(1,6)]-beta-D-mannopyranosyl-(1,4)-2-(acetylamino)-2-deoxy-beta-D-glucopyranosyl-(1,4)-2-(acetylamino)-2-deoxy-beta-D-glucopyranose + D-mannose [Hosokawa 2007]; alpha1-antitrypsin null + H2O -> alpha-D-mannopyranosyl-(1,2)-alpha-D-mannopyranosyl-(1,2)-alpha-D-mannopyranosyl-(1,3)-[alpha-D-mannopyranosyl-(1,3)-[alpha-D-mannopyranosyl-(1,2)-alpha-D-mannopyranosyl-(1,6)]-alpha-D-mannopyranosyl-(1,6)]-beta-D-mannopyranosyl-(1,4)-2-(acetylamino)-2-deoxy-beta-D-glucopyranosyl-(1,4)-2-(acetylamino)-2-deoxy-beta-D-glucopyranose + D-mannose [Hosokawa 2007]; alpha1-antitrypsin null + H2O -> alpha-D-mannopyranosyl-(1,2)-alpha-D-mannopyranosyl-(1,3)-[alpha-D-mannopyranosyl-(1,3)-[alpha-D-mannopyranosyl-(1,2)-alpha-D-mannopyranosyl-(1,6)]-alpha-D-mannopyranosyl-(1,6)]-beta-D-mannopyranosyl-(1,4)-2-(acetylamino)-2-deoxy-beta-D-glucopyranosyl-(1,4)-2-(acetylamino)-2-deoxy-beta-D-glucopyranose + D-mannose [Hosokawa 2007]; alpha1-antitrypsin null + H2O -> alpha-D-mannopyranosyl-(1,2)-alpha-D-mannopyranosyl-(1,3)-[alpha-D-mannopyranosyl-(1,3)-[alpha-D-mannopyranosyl-(1,6)]-alpha-D-mannopyranosyl-(1,6)]-beta-D-mannopyranosyl-(1,4)-2-(acetylamino)-2-deoxy-beta-D-glucopyranosyl-(1,4)-2-(acetylamino)-2-deoxy-beta-D-glucopyranose + D-mannose [Hosokawa 2007]; alpha1-antitrypsin null + H2O -> alpha-D-mannopyranosyl-(1,3)-[alpha-D-mannopyranosyl-(1,3)-[alpha-D-mannopyranosyl-(1,6)]-alpha-D-mannopyranosyl-(1,6)]-beta-D-mannopyranosyl-(1,4)-2-(acetylamino)-2-deoxy-beta-D-glucopyranosyl-(1,4)-2-(acetylamino)-2-deoxy-beta-D-glucopyranose + D-mannose (overexpression of each Golgi alpha1,2-mannosidase enhances alpha1-antitrypsin null degradation and trimming of its N-glycans to alpha-D-mannopyranosyl-(1,3)-[alpha-D-mannopyranosyl-(1,3)-[alpha-D-mannopyranosyl-(1,6)]-alpha-D-mannopyranosyl-(1,6)]-beta-D-mannopyranosyl-(1,4)-2-(acetylamino)-2-deoxy-beta-D-glucopyranosyl-(1,4)-2-(acetylamino)-2-deoxy-beta-D-glucopyranose) [Hosokawa 2007]
Substrates and products in Homo sapiens: alpha-D-mannopyranosyl-(1,2)-alpha-D-mannopyranosyl-(1,2)-alpha-D-mannopyranosyl-(1,3)-[alpha-D-mannopyranosyl-(1,2)-alpha-D-mannopyranosyl-(1,3)-[alpha-D-mannopyranosyl-(1,2)-alpha-D-mannopyranosyl-(1,6)]-alpha-D-mannopyranosyl-(1,6)]-beta-D-mannopyranosyl-(1,4)-2-(acetylamino)-2-deoxy-beta-D-glucopyranosyl-(1,4)-2-(acetylamino)-2-deoxy-beta-D-glucopyranose + H2O -> alpha-D-mannopyranosyl-(1,2)-alpha-D-mannopyranosyl-(1,2)-alpha-D-mannopyranosyl-(1,3)-[alpha-D-mannopyranosyl-(1,3)-[alpha-D-mannopyranosyl-(1,2)-alpha-D-mannopyranosyl-(1,6)]-alpha-D-mannopyranosyl-(1,6)]-beta-D-mannopyranosyl-(1,4)-2-(acetylamino)-2-deoxy-beta-D-glucopyranosyl-(1,4)-2-(acetylamino)-2-deoxy-beta-D-glucopyranose + D-mannose [Mast 2006]; 2-O-alpha-D-mannopyranosyl-alpha-D-mannopyranose + H2O -> 2 alpha-D-mannose [Cantu 2008]; Manalpha(1-2)Manalpha(1-2)Manalpha(1-3)[Manalpha(1-2)Manalpha(1-6)[Manalpha(1-2)Manalpha(1-3)]Manalpha(1-6)]Manbeta(1-4)GlcNAcbeta(1-4)GlcNAc + H2O -> Manalpha(1-2)Manalpha(1-2)Manalpha(1-3)[Manalpha(1-6)[Manalpha(1-2)Manalpha(1-3)]Manalpha(1-6)]Manbeta(1-4)GlcNAcbeta(1-4)GlcNAc + alpha-D-mannose [Cantu 2008]; alpha1-antitrypsin null (Hong Kong) + H2O -> ? + D-mannose [Hosokawa 2010]; Glcalpha(1-3)Manalpha(1-2)Manalpha(1-2)Manalpha(1-3)[Manalpha(1-2)Manalpha(1-3)[Manalpha(1-2)Manalpha(1-6)]Manalpha(1-6)]Manbeta(1-4)GlcNAcbeta(1-4)GlcNAc + H2O -> Glcalpha(1-3)Manalpha(1-2)Manalpha(1-2)Manalpha(1-3)[Manalpha(1-2)Manalpha(1-3)[Manalpha(1-6)]Manalpha(1-6)]Manbeta(1-4)GlcNAcbeta(1-4)GlcNAc + D-mannose [Hosokawa 2010]; when being targeted to endoplasmic reticulum-associated degradation, a misfolded glycoprotein undergoes endoplasmic reticulum mannosidase I-dependent trimming to yield the N-linked oligosaccharide structures Manalpha(1->3)[Manalpha(1->6)[Manalpha(1->3)]Manalpha(1->6)]Manbeta(1->4)GlcNAcbeta(1->4)GlcNAcbeta-2-pyridylamine and Manalpha(1->3)[Manalpha(1->6)[Manalpha(1->2)Manalpha(1->3)]Manalpha(1->6)]Manbeta(1->4)GlcNAcbeta(1->4)GlcNAcbeta-2-pyridylamine [Groisman 2011]; alpha1-antitrypsin NHK + H2O -> ? + D-mannose (substrate is a variant of alpha1-antitrypsin and substrate for ER-associated degradation of misfolded proteins) [Hosokawa 2009]; human alpha1-antitrypsin genetic variant null + H2O -> ? + D-mannose (substrate misfolds following biosynthesis) [Termine 2009]
Inhibitors (-) in Homo sapiens: 1-deoxymannojirimycin (10% residual activity at 0.0002 mM) [Gonzalez 1999]; EDTA (Ca2+ restores) [Gonzalez 1999]; EGTA (complete loss of acvtivity at 0.1 mM, Ca2+ restores) [Gonzalez 1999]; kifunensine (10% residual activity at 0.0002 mM) [Gonzalez 1999]; no inhibition by swainsonine [Gonzalez 1999]; kifunensine (inhibits Golgi alpha1,2-mannosidase. Addition of kifunensine completely inhibits mannose trimming from alpha1-antitrypsin null (Hong Kong) in mock transfected cells. Kifunensine inhibits alpha1-antitrypsin null (Hong Kong) degradation in cells co-transfected with the Golgi mannosidases) [Hosokawa 2007]; 1-deoxymannojirimycin (found in crystal structures of the active site) [Mulakala 2007]; kifunensine (found in crystal structures of the active site) [Mulakala 2007]; 1-deoxymannojirimycin [Mast 2006]; kifunensine [Mast 2006, Groisman 2011]
KM in Homo sapiens: 0.068 mM for alpha-D-Man-(1->2)-alpha-D-Man-(1->2)-alpha-D-Man-(1->3)-[alpha-D-Man-(1->2)-alpha-D-Man-(1->3)-[alpha-D-Man-(1->2)-alpha-D-Man-(1->6)]-alpha-D-Man-(1->6)]-alpha-D-Man-(1->4)-beta-D-GlcNAc-(1->4)-beta-D-GlcNAc-2-pyridylamine (37°C, pH 5.3, pyridylamine-tagged Man9GlcNAc2, mutant enzyme E330Q) [Karaveg 2005]; 0.09 mM for alpha-D-Man-(1->2)-alpha-D-Man-(1->2)-alpha-D-Man-(1->3)-[alpha-D-Man-(1->2)-alpha-D-Man-(1->3)-[alpha-D-Man-(1->2)-alpha-D-Man-(1->6)]-alpha-D-Man-(1->6)]-alpha-D-Man-(1->4)-beta-D-GlcNAc-(1->4)-beta-D-GlcNAc-2-pyridylamine (37°C, pH 7.1, pyridylamine-tagged Man9GlcNAc2, mutant enzyme E330Q) [Karaveg 2005]; 0.11 mM for alpha-D-Man-(1->2)-alpha-D-Man-(1->2)-alpha-D-Man-(1->3)-[alpha-D-Man-(1->2)-alpha-D-Man-(1->3)-[alpha-D-Man-(1->2)-alpha-D-Man-(1->6)]-alpha-D-Man-(1->6)]-alpha-D-Man-(1->4)-beta-D-GlcNAc-(1->4)-beta-D-GlcNAc-2-pyridylamine (37°C, pH 6.8, pyridylamine-tagged Man9GlcNAc2, mutant enzyme D463N) [Karaveg 2005]; 0.11 mM for alpha-D-Man-(1->2)-alpha-D-Man-(1->2)-alpha-D-Man-(1->3)-[alpha-D-Man-(1->2)-alpha-D-Man-(1->3)-[alpha-D-Man-(1->2)-alpha-D-Man-(1->6)]-alpha-D-Man-(1->6)]-alpha-D-Man-(1->4)-beta-D-GlcNAc-(1->4)-beta-D-GlcNAc-2-pyridylamine (37°C, pH 7.1, pyridylamine-tagged Man9GlcNAc2, wild-type enzyme) [Karaveg 2005]; 0.15 mM for alpha-D-Man-(1->2)-alpha-D-Man-(1->2)-alpha-D-Man-(1->3)-[alpha-D-Man-(1->2)-alpha-D-Man-(1->3)-[alpha-D-Man-(1->2)-alpha-D-Man-(1->6)]-alpha-D-Man-(1->6)]-alpha-D-Man-(1->4)-beta-D-GlcNAc-(1->4)-beta-D-GlcNAc-2-pyridylamine (37°C, pH 6.6, pyridylamine-tagged Man9GlcNAc2, mutant enzyme E330Q/E599Q) [Karaveg 2005]; 0.16 mM for alpha-D-Man-(1->2)-alpha-D-Man-(1->2)-alpha-D-Man-(1->3)-[alpha-D-Man-(1->2)-alpha-D-Man-(1->3)-[alpha-D-Man-(1->2)-alpha-D-Man-(1->6)]-alpha-D-Man-(1->6)]-alpha-D-Man-(1->4)-beta-D-GlcNAc-(1->4)-beta-D-GlcNAc-2-pyridylamine (37°C, pH 6.7, pyridylamine-tagged Man9GlcNAc2, mutant enzyme E599Q) [Karaveg 2005]; 0.21 mM for alpha-D-Man-(1->2)-alpha-D-Man-(1->2)-alpha-D-Man-(1->3)-[alpha-D-Man-(1->2)-alpha-D-Man-(1->3)-[alpha-D-Man-(1->2)-alpha-D-Man-(1->6)]-alpha-D-Man-(1->6)]-alpha-D-Man-(1->4)-beta-D-GlcNAc-(1->4)-beta-D-GlcNAc-2-pyridylamine (37°C, pH 6.9, pyridylamine-tagged Man9GlcNAc2, mutant enzyme H524A) [Karaveg 2005]; 0.26 mM for alpha-D-Man-(1->2)-alpha-D-Man-(1->2)-alpha-D-Man-(1->3)-[alpha-D-Man-(1->2)-alpha-D-Man-(1->3)-[alpha-D-Man-(1->2)-alpha-D-Man-(1->6)]-alpha-D-Man-(1->6)]-alpha-D-Man-(1->4)-beta-D-GlcNAc-(1->4)-beta-D-GlcNAc-2-pyridylamine (37°C, pH 6.6, pyridylamine-tagged Man9GlcNAc2, mutant enzyme D463N/E599Q) [Karaveg 2005]
kcat in Homo sapiens: 0.000026 s-1 for alpha-D-Man-(1->2)-alpha-D-Man-(1->2)-alpha-D-Man-(1->3)-[alpha-D-Man-(1->2)-alpha-D-Man-(1->3)-[alpha-D-Man-(1->2)-alpha-D-Man-(1->6)]-alpha-D-Man-(1->6)]-alpha-D-Man-(1->4)-beta-D-GlcNAc-(1->4)-beta-D-GlcNAc-2-pyridylamine (37°C, pH 6.7, pyridylamine-tagged Man9GlcNAc2, mutant enzyme E599Q) [Karaveg 2005]; 0.000027 s-1 for alpha-D-Man-(1->2)-alpha-D-Man-(1->2)-alpha-D-Man-(1->3)-[alpha-D-Man-(1->2)-alpha-D-Man-(1->3)-[alpha-D-Man-(1->2)-alpha-D-Man-(1->6)]-alpha-D-Man-(1->6)]-alpha-D-Man-(1->4)-beta-D-GlcNAc-(1->4)-beta-D-GlcNAc-2-pyridylamine (37°C, pH 6.6, pyridylamine-tagged Man9GlcNAc2, mutant enzyme D463N/E599Q) [Karaveg 2005]; 0.00028 s-1 for alpha-D-Man-(1->2)-alpha-D-Man-(1->2)-alpha-D-Man-(1->3)-[alpha-D-Man-(1->2)-alpha-D-Man-(1->3)-[alpha-D-Man-(1->2)-alpha-D-Man-(1->6)]-alpha-D-Man-(1->6)]-alpha-D-Man-(1->4)-beta-D-GlcNAc-(1->4)-beta-D-GlcNAc-2-pyridylamine (37°C, pH 6.6, pyridylamine-tagged Man9GlcNAc2, mutant enzyme E330Q/E599Q) [Karaveg 2005]; 0.0046 s-1 for alpha-D-Man-(1->2)-alpha-D-Man-(1->2)-alpha-D-Man-(1->3)-[alpha-D-Man-(1->2)-alpha-D-Man-(1->3)-[alpha-D-Man-(1->2)-alpha-D-Man-(1->6)]-alpha-D-Man-(1->6)]-alpha-D-Man-(1->4)-beta-D-GlcNAc-(1->4)-beta-D-GlcNAc-2-pyridylamine (37°C, pH 6.8, pyridylamine-tagged Man9GlcNAc2, mutant enzyme D463N) [Karaveg 2005]; 0.018 s-1 for alpha-D-Man-(1->2)-alpha-D-Man-(1->2)-alpha-D-Man-(1->3)-[alpha-D-Man-(1->2)-alpha-D-Man-(1->3)-[alpha-D-Man-(1->2)-alpha-D-Man-(1->6)]-alpha-D-Man-(1->6)]-alpha-D-Man-(1->4)-beta-D-GlcNAc-(1->4)-beta-D-GlcNAc-2-pyridylamine (37°C, pH 7.1, pyridylamine-tagged Man9GlcNAc2, mutant enzyme E330Q) [Karaveg 2005]; 0.084 s-1 for alpha-D-Man-(1->2)-alpha-D-Man-(1->2)-alpha-D-Man-(1->3)-[alpha-D-Man-(1->2)-alpha-D-Man-(1->3)-[alpha-D-Man-(1->2)-alpha-D-Man-(1->6)]-alpha-D-Man-(1->6)]-alpha-D-Man-(1->4)-beta-D-GlcNAc-(1->4)-beta-D-GlcNAc-2-pyridylamine (37°C, pH 5.3, pyridylamine-tagged Man9GlcNAc2, mutant enzyme E330Q) [Karaveg 2005]; 0.86 s-1 for alpha-D-Man-(1->2)-alpha-D-Man-(1->2)-alpha-D-Man-(1->3)-[alpha-D-Man-(1->2)-alpha-D-Man-(1->3)-[alpha-D-Man-(1->2)-alpha-D-Man-(1->6)]-alpha-D-Man-(1->6)]-alpha-D-Man-(1->4)-beta-D-GlcNAc-(1->4)-beta-D-GlcNAc-2-pyridylamine (37°C, pH 6.9, pyridylamine-tagged Man9GlcNAc2, mutant enzyme H524A) [Karaveg 2005]; 3.7 s-1 for alpha-D-Man-(1->2)-alpha-D-Man-(1->2)-alpha-D-Man-(1->3)-[alpha-D-Man-(1->2)-alpha-D-Man-(1->3)-[alpha-D-Man-(1->2)-alpha-D-Man-(1->6)]-alpha-D-Man-(1->6)]-alpha-D-Man-(1->4)-beta-D-GlcNAc-(1->4)-beta-D-GlcNAc-2-pyridylamine (37°C, pH 7.1, pyridylamine-tagged Man9GlcNAc2, wild-type enzyme) [Karaveg 2005]
Function in Homo sapiens: malfunction (endoplasmic reticulum mannosidase I knockdown does not affect binding of an endoplasmic reticulum-associated degradation substrate glycoprotein to EDEM1) [Groisman 2011]; physiological function (endoplasmic reticulum mannosidase I activity is not required for association of H2a with EDEM1) [Groisman 2011]; physiological function (presence of the lectin hOS-9 enhances ER-associated degradation (ERAD) of misfolded glycoproteins, the enhancement depends on the N-glycan structures of the substrate. N-glycans lacking the terminal mannose from the C branch are recognized by hOS-9 and targeted for degradation) [Hosokawa 2009]; physiological function (overexpression of misfolded protein leads to increased expression of mannosidase ERManI. Expression of ER degradation-enhancing mannosidase-like protein EDEM1 results in stabilization of a higher molecular weight form of ERManI. Knockdown of ERManI, but not EDEM1, diminishes basal endoplasmic reticulum-associated degradation) [Termine 2009]
Expression in Homo sapiens: down-regulated (homozygosity for the minor A allele rs4567(A), but not rs4567(G), suppresses ERManI translation under endoplasmic reticulum stress conditions) [Pan 2009]
Localisation in Homo sapiens: endoplasmic reticulum [Gonzalez 1999, Karaveg 2005, Hosokawa 2007, Mulakala 2007, Mast 2006, Pan 2009, Hosokawa 2009]; Golgi apparatus [Hosokawa 2007]; endoplasmic reticulum (pericentriolar endoplasmic reticulum-derived quality control compartment) [Groisman 2011]
Source tissue in Homo sapiens: Hep-G2 cell [Hosokawa 2010]; HeLa cell [Pan 2009]; liver [Pan 2009]; HEK-293 cell [Termine 2009]
Variants in Homo sapiens: D463N (pH-optimum is 6.8 compared to 7.1 for wild-type enzyme, kcat/Km is 212500fold lower than wild-type value) [Karaveg 2005]; D463N/E599Q (pH-optimum is 6.6 compared to 7.1 for wild-type enzyme, kcat/Km is 8.3fold lower than wild-type value) [Karaveg 2005]; E330Q (pH-optimum is 5.3 compared to 7.1 for wild-type enzyme, kcat/Km is 809.5fold lower than wild-type value) [Karaveg 2005]; E330Q/E599Q (pH-optimum is 6.6 compared to 7.1 for wild-type enzyme, kcat/Km is 340000fold lower than wild-type value) [Karaveg 2005]; E599Q (pH-optimum is 6.7 compared to 7.1 for wild-type enzyme, kcat/Km is 17895fold lower than wild-type value) [Karaveg 2005]; H524A (pH-optimum is 6.9 compared to 7.1 for wild-type enzyme, kcat/Km is 28.3fold lower than wild-type value) [Karaveg 2005]; R334A (mutant enzyme is not detected in the culture medium, kcat/Km is 28.3fold lower than wild-type value) [Karaveg 2005]; D463N (binding affinity) [Mast 2006]; E330Q (catalytic mutant, contributes to general acid function) [Mast 2006]; E599Q (general base) [Mast 2006]; F659A (glycone binding affinity, catalysis) [Mast 2006]; R461A (minor contribution to catalysis, glycan binding affinity) [Mast 2006]; R461L (branch specificity/steric hindrance) [Mast 2006]; R597A (minor contribution to catalysis) [Mast 2006]; T688A (Ca2+ tethering, catalysis) [Mast 2006]; E220Q (the mutant contains a conserved acidic amino acid mutation that abolishes alpha1,2-mannosidase enzyme activity) [Hosokawa 2010]; the missense mutations G1418A (DeltaW473), G1189A (E397K) and C1000T (R334C) segregates with nonsyndromic autosomal-recessive intellectual disability [Rafiq 2011]
Subunits in Homo sapiens: x * 82000, SDS-PAGE [Termine 2009]
pH optimum in Homo sapiens: 7 [Gonzalez 1999]; 5.3 (mutant enzyme E330Q) [Karaveg 2005]; 6.6 (mutant enzyme E330Q/E599Q and D463N/E599Q) [Karaveg 2005]; 6.7 (mutant enzyme E599Q) [Karaveg 2005]; 6.8 (mutant enzyme D463N) [Karaveg 2005]; 6.9 (mutant enzyme H524A) [Karaveg 2005]; 7.1 (wild-type enzyme) [Karaveg 2005]
Crystal structure in Homo sapiens: co-complex with an uncleaved thiodisaccharide substrate analog, hanging drop vapor diffusion method [Karaveg 2005]; docking studies [Mulakala 2007]
Cloning in Homo sapiens: overexpressed in HEK-293 cells [Hosokawa 2007]; expressed in Pichia pastoris [Mast 2006]
Natural substrates and products in Candida albicans: enzyme is involved in the processing of N-linked mannans [Mora-Montes 2008b]; Manalpha(1-2)Manalpha(1-2)Manalpha(1-3)[Manalpha(1-2)Manalpha(1-6)[Manalpha(1-3)]Manalpha(1-6)]Manbeta(1-4)GlcNAcbeta(1-4)GlcNAc + H2O -> Manalpha(1-2)Manalpha(1-2)Manalpha(1-3)[Manalpha(1-6)[Manalpha(1-3)]Manalpha(1-6)]Manbeta(1-4)GlcNAcbeta(1-4)GlcNAc + D-mannose (cytosolic isoform E-I) [Mora-Montes 2008c]
Substrates and products in Candida albicans: 4-methylumbelliferyl-alpha-D-mannopyranoside -> 4-methylumbelliferone + D-mannose (MUaMan, fluorogenic substrate) [Mora-Montes 2008a]; 4-methylumbelliferyl-alpha-D-mannopyranoside + H2O -> 4-methylumbelliferone + D-mannose (MUaMan fluorogenic substrate to measure enzyme activity) [Mora-Montes 2006]; alpha-D-mannopyranosyl-(1,2)-alpha-D-mannopyranosyl-(1,2)-alpha-D-mannopyranosyl-(1,3)-[alpha-D-mannopyranosyl-(1,2)-alpha-D-mannopyranosyl-(1,3)-[alpha-D-mannopyranosyl-(1,2)-alpha-D-mannopyranosyl-(1,6)]-alpha-D-mannopyranosyl-(1,6)]-beta-D-mannopyranosyl-(1,4)-2-(acetylamino)-2-deoxy-beta-D-glucopyranosyl-(1,4)-2-(acetylamino)-2-deoxy-beta-D-glucopyranose + H2O -> ? + D-mannose (to measure enzyme activity) [Mora-Montes 2006]; alpha-D-mannopyranosyl-(1,3)-[alpha-D-mannopyranosyl-(1,3)-[alpha-D-mannopyranosyl-(1,6)]-alpha-D-mannopyranosyl-(1,6)]-beta-D-mannopyranosyl-(1,4)-2-(acetylamino)-2-deoxy-beta-D-glucopyranosyl-(1,4)-2-(acetylamino)-2-deoxy-beta-D-glucopyranose + H2O -> ? + D-mannose (to measure enzyme activity) [Mora-Montes 2006]; 4-methylumbelliferyl-alpha-D-mannopyranoside + H2O -> 4-methylumbelliferone + D-mannopyranose [Mora-Montes 2008b]; Manalpha(1-2)Manalpha(1-2)Manalpha(1-3)[Manalpha(1-2)Manalpha(1-6)[Manalpha(1-2)Manalpha(1-3)]Manalpha(1-6)]Manbeta(1-4)GlcNAcbeta(1-4)GlcNAc + H2O -> Manalpha(1-2)Manalpha(1-2)Manalpha(1-3)[Manalpha(1-2)Manalpha(1-6)[Manalpha(1-3)]Manalpha(1-6)]Manbeta(1-4)GlcNAcbeta(1-4)GlcNAc + D-mannose [Mora-Montes 2008b]; no substrate: Man5glcNAc2-Asn [Mora-Montes 2008b]; 4-methylumbelliferyl-alpha-D-mannopyranoside + H2O -> 4-methylumbelliferone + alpha-D-mannose [Mora-Montes 2008c]; cytosolic isoform E-I trims free Man8GlcNac2 isomer B into Man7GlcNac2 isomer B [Mora-Montes 2008c]
Inhibitors (-) in Candida albicans: 1-deoxymannojirimycin (trimming is inhibited preferentially by 1-deoxymannojirimycin, inhibits hydrolysis of 4-methylumbelliferyl-alpha-D-mannopyranoside) [Mora-Montes 2008a]; swainsonine (inhibits hydrolysis of 4-methylumbelliferyl-alpha-D-mannopyranoside) [Mora-Montes 2008a]; 1-deoxymannojirimycin (DMJ, inhibition of 4-methylumbelliferyl-alpha-D-mannopyranoside hydrolysis) [Mora-Montes 2006]; pepstatin A (in the presence of mixed membrane fraction from strain ATTC 26555, the 52 kDa polypeptide is converted into a 43 kDa active product. Protease inhibitors, such as phenylmethylsulphonylfluoride, trans-epoxysuccinyl-L-leucylamido(4-guanidino)butane and 1,10-phenantroline, fail to prevent proteolysis. Pepstatin A, an aspartyl protease inhibitor, fully blocked enzyme processing) [Mora-Montes 2006]; swainsonine (SW, inhibition of 4-methylumbelliferyl-alpha-D-mannopyranoside hydrolysis) [Mora-Montes 2006]; 1-deoxymannojirimycin [Mora-Montes 2008b, Mora-Montes 2008c]; swainsonine [Mora-Montes 2008b, Mora-Montes 2008c]
IC50 in Candida albicans: 0.2 mM for 1-deoxymannojirimycin (inhibits hydrolysis of 4-methylumbelliferyl-alpha-D-mannopyranoside) [Mora-Montes 2008a]; 0.55 mM for swainsonine (inhibits hydrolysis of 4-methylumbelliferyl-alpha-D-mannopyranoside) [Mora-Montes 2008a]; 0.23 mM for 1-deoxymannojirimycin (inhibition of 4-methylumbelliferyl-alpha-D-mannopyranoside hydrolysis) [Mora-Montes 2006]; 0.47 mM for swainsonine (inhibition of 4-methylumbelliferyl-alpha-D-mannopyranoside hydrolysis) [Mora-Montes 2006]; 0.019 mM for 1-deoxymannojirimycin [Mora-Montes 2008b]; 0.62 mM for swainsonine [Mora-Montes 2008b]; 0.22 mM for 1-deoxymannojirimycin [Mora-Montes 2008c]; 0.54 mM for swainsonine [Mora-Montes 2008c]
KM in Candida albicans: 0.11 mM for 4-methylumbelliferyl-alpha-D-mannopyranoside (MUaMan, fluorogenic substrate. Vmax 36.2 nmol of 4-methylumbelliferone min-1 mg-1 of protein) [Mora-Montes 2008a]; 0.09 mM for 4-methylumbelliferyl-alpha-D-mannopyranoside (hydrolysis of the fluorogenic substrate follows hyperbolic kinetics) [Mora-Montes 2006]; 0.07 mM for 4-methylumbelliferyl-alpha-D-mannopyranoside [Mora-Montes 2008b]
Specific activity in Candida albicans: hydrolysis of the fluorogenic substrate 4-methylumbelliferyl-alpha-D-mannopyranoside follows hyperbolic kinetics and LineweaverBurk plots reveals Vmax values of 30.9 nmol of methylumbelliferone min-1 mg-1 of protein [Mora-Montes 2006]; 0.00003 µmol/min/mg (purification of soluble alpha-mannosidase from CAI-4 strain, High-speed supernatant used to measure alpha-mannosidase activity) [Mora-Montes 2006]; 0.00008 µmol/min/mg (purification of soluble alpha-mannosidase from CAI-4 strain, Sepharose CL6B) [Mora-Montes 2006]; 0.0002 µmol/min/mg (mixed membrane fraction (MMF) of ATCC 26555 supernatant, expressed as nanomol of methylumbelliferone min-1mg-1 of protein) [Mora-Montes 2006]; 0.0005 µmol/min/mg (mixed membrane fraction (MMF) of CAI-4 and ATCC 26555 plus 1 mM pepstatin supernatant, expressed as nanomol of methylumbelliferone min-1mg-1 of protein) [Mora-Montes 2006]; 0.0005 µmol/min/mg (mixed membrane fraction (MMF) of CAI-4 supernatant, expressed as nanomol of methylumbelliferone min-1mg-1 of protein) [Mora-Montes 2006]; 0.0012 µmol/min/mg (mixed membrane fraction (MMF) of CAI-4 and ATCC 26555 pellet, expressed as nanomol of methylumbelliferone min-1mg-1 of protein) [Mora-Montes 2006]; 0.0019 µmol/min/mg (mixed membrane fraction (MMF) of ATCC 26555 pellet, expressed as nanomol of methylumbelliferone min-1mg-1 of protein) [Mora-Montes 2006]; 0.0021 µmol/min/mg (purification of soluble alpha-mannosidase from CAI-4 strain, DEAE Bio-Gel A) [Mora-Montes 2006]; 0.0022 µmol/min/mg (mixed membrane fraction (MMF) of CAI-4 and ATCC 26555 plus 1 mM pepstatin pellet, expressed as nanomol of methylumbelliferone min-1mg-1 of protein) [Mora-Montes 2006]; 0.0026 µmol/min/mg (mixed membrane fraction (MMF) of CAI-4 pellet, expressed as nanomol of methylumbelliferone min-1mg-1 of protein) [Mora-Montes 2006]; 0.003 µmol/min/mg (purification of soluble alpha-mannosidase from CAI-4 strain, Sephadex G-25) [Mora-Montes 2006]; 0.0047 µmol/min/mg (mixed membrane fraction (MMF) of CAI-4 and ATCC 26555 supernatant, expressed as nanomol of methylumbelliferone min-1mg-1 of protein) [Mora-Montes 2006]; 0.0057 µmol/min/mg (purification of soluble alpha-mannosidase from CAI-4 strain, DEAE Bio-Gel A) [Mora-Montes 2006]; 0.0101 µmol/min/mg (purification of soluble alpha-mannosidase from CAI-4 strain, Con A-Sepharose) [Mora-Montes 2006]; 0.0108 µmol/min/mg (purification of soluble alpha-mannosidase from CAI-4 strain, Sephadex G-25) [Mora-Montes 2006]; 0.0908 µmol/min/mg (Candida albicans kex-2-delta-mutant) [Mora-Montes 2008c]
Specific activity in Candida albicans: 0.0946 µmol/min/mg (Candida albicans strain CAI4) [Mora-Montes 2008c]
Localisation in Candida albicans: endoplasmic reticulum [Mora-Montes 2008b]; cytosol (E-I) [Mora-Montes 2008c]; cytosol (isoform E-I) [Mora-Montes 2008c]; endoplasmic reticulum (65000 Da membrane-bound isoform) [Mora-Montes 2008c]; endoplasmic reticulum membrane [Mora-Montes 2008c]; Golgi vesicle [Mora-Montes 2008c]; Golgi vesicle (presence of a 65000 Da membrane-bound isoform that is cleaved by protease Kex2 to soluble 52000 Da isoform E-I) [Mora-Montes 2008c]; membrane [Mora-Montes 2008c]; soluble [Mora-Montes 2008c]
Post-translational modification in Candida albicans: proteolytic modification (converting via Kex2-protease) [Mora-Montes 2008c]
Subunits in Candida albicans: x * 65000, SDS-PAGE [Mora-Montes 2008b]; monomer (1 * 52000, SDS-PAGE, isoform E-I) [Mora-Montes 2008c]
Molecular weight in Candida albicans: 23000 Da (analytical electrophoresis of the purified enzyme reveals two polypeptides of 52 and 23 kDa, 52000 Da polypeptide being responsible for enzyme activity as revealed by zymogram analysis) [Mora-Montes 2008a]; 43000 Da (Candida albicans CAI-4 mutant generating an active 43 kDa polypeptide. Zymogram analysis shows that the single proteolytic product of 43 kDa is able to hydrolyze the fluorogenic substrate and, this is not observed when proteolysis is blocked by pepstatin) [Mora-Montes 2008a]; 43000 Da (purified alpha-mannosidase E-II remains unaltered after treatment with aspartyl protease and retains full activity on artificial substrate 4-methylumbelliferyl-alpha-D-mannopyranoside) [Mora-Montes 2008a]; 52000 Da (alpha1,2-mannosidase E-I. Analytical electrophoresis of the purified enzyme reveals two polypeptides of 52 and 23 kDa, 52000 Da polypeptide being responsible for enzyme activity as revealed by zymogram analysis) [Mora-Montes 2008a]; 27000 Da (analytical electrophoresis of the purified preparation reveals two polypeptides) [Mora-Montes 2006]; 43000 Da (converting the 52 kDa alpha-mannosidase into a polypeptide of 43 kDa retaining full enzyme activity demonstrated in membranes of ATCC 26555, support a precursor-product relationship between soluble alpha1,2-mannosidase E-I (52 kDa) and alpha1,2-mannosidase E-II (43 kDa)) [Mora-Montes 2006]; 52000 Da (analytical electrophoresis of the purified preparation reveals two polypeptides. Responsible for enzyme activity. Active on the fluorogenic substrate 4-methylumbelliferyl-alpha-D-mannopyranoside as revealed by zymogram analysis) [Mora-Montes 2006]; 65000 Da (x * 65000, SDS-PAGE) [Mora-Montes 2008b]; 52000 Da (E-I, cytosoloc fraction, Golgi-derived vesicles, SDS-PAGE) [Mora-Montes 2008c]; 52000 Da (gel fitlration, isoform E-I) [Mora-Montes 2008c]; 65000 Da (membrane bound, SDS-PAGE) [Mora-Montes 2008c]
pH optimum in Candida albicans: 6 (optimum activity) [Mora-Montes 2006]; 6 [Mora-Montes 2008b]
Temperature optimum in Candida albicans: 37 °C (optimum activity) [Mora-Montes 2006]; 37 °C [Mora-Montes 2008b]
Cloning in Candida albicans: expression in Escherichia coli [Mora-Montes 2008b]; expressed in Escherichia coli [Mora-Montes 2008c]
Purification in Candida albicans: by conventional methods of protein isolation and affinity chromatography in Concanavalin A-Sepharose 4B. Alpha-mannosidase E-I is purified by a fungal aspartyl protease [Mora-Montes 2008a]; ion exchange chromatography, used to measure protein and enzyme activity, Sepharose CL6B, DEAE Bio-Gel A, Sephadex G-25, DEAE Bio-Gel A, Con A-Sepharose, Sephadex G-25 [Mora-Montes 2006]

Enzyme: EC 3.2.1.209: endoplasmic reticulum Man9GlcNAc2 1,2-alpha-mannosidase.
KEGG pathways: N-Glycan biosynthesis; Various types of N-glycan biosynthesis
MetaCyc pathways: protein N-glycosylation processing phase (endoplasmic reticulum, yeast); protein N-glycosylation processing phase (plants and animals)
Protein in Homo sapiens: MAN1B1 (Q9UKM7) [Gonzalez 1999, Lobsanov 2002, Mast 2006, Cantu 2008, Hosokawa 2009, Termine 2009]; MAN1B1 (Q9UKM7) (recombinant) [Karaveg 2005]; studied in [Hosokawa 2007, Mulakala 2007, Hosokawa 2010, Pan 2009, Rafiq 2011, Groisman 2011]
Names used in Homo sapiens: ERManI [Karaveg 2005, Mast 2006, Pan 2009, Groisman 2011, Termine 2009]; ER alpha1,2-mannosidase I [Hosokawa 2007]; Golgi alpha1,2-mannosidase IC [Hosokawa 2007]; alpha-(1,2)-mannosidase I [Mulakala 2007]; ERManI (glycoside hydrolase family 47 (GH47)) [Mulakala 2007]; alpha-mannosidase (Class 1 mannosidases, CAZy GH family 47) [Mast 2006]; endoplasmic reticulum alpha-(1-->2)-mannosidase I [Cantu 2008]; class I alpha1,2-mannosidase [Hosokawa 2010]; EDEM1 [Hosokawa 2010]; ER degradation enhancing alpha-mannosidase-like protein 1 [Hosokawa 2010]; ER ManI [Hosokawa 2010, Termine 2009]; ER mannosidase I [Hosokawa 2010, Pan 2009, Groisman 2011]; endoplasmic reticulum mannosidase I [Pan 2009]; mannosyl oligosaccharide, alpha 1,2-mannosidase [Rafiq 2011]; MAN1B1 [Hosokawa 2009]
Protein in Candida albicans: ATCC 26555 [Mora-Montes 2008a]; strains CAI-4 and ATCC 26555 [Mora-Montes 2006]; MNS1 (Q8J0Q0) (fragment; isoform Mns1) [Mora-Montes 2008b]; MNS1 (Q8J0Q0) (MNS1 (Q8J0Q0): strain ATCC26555, CAI4, SC5314, NGY152, HMY5, HMY6) [Mora-Montes 2008c]
Names used in Candida albicans: alpha1,2-mannosidase [Mora-Montes 2008a, Mora-Montes 2006]; alpha1,2-mannosidase E-I [Mora-Montes 2008a]; alpha1,2-mannosidase E-II [Mora-Montes 2008a]; alpha1,2-mannosidases [Mora-Montes 2008c]; endoplasmic reticulum alpha1,2-mannosidase [Mora-Montes 2008c]

References:
[Gonzalez 1999] Gonzalez, D.S.; Karaveg, K.; Vandersall-Nairn, A.S.; Lal, A.; Moremen, K.W. Identification, expression, and characterization of a cDNA encoding human endoplasmic reticulum mannosidase I, the enzyme that catalyzes the first mannose trimming step in mammalian Asn-linked oligosaccharide biosynthesis (1999), J. Biol. Chem., 274, 21375-21386.
[Lobsanov 2002] Lobsanov, Y.D.; Vallee, F.; Imberty, A.; Yoshida, T.; Yip, P.; Herscovics, A.; Howell, P.L. Structure of Penicillium citrinum alpha-1,2-mannosidase reveals the basis for differences in specificity of the endoplasmic reticulum and golgi class I enzymes (2002), J. Biol. Chem., 277, 5620-5630.
[Karaveg 2005] Karaveg, K.; Siriwardena, A.; Tempel, W.; Liu, Z.; Glushka, J.; Wang, B.; Moremen, K.W. Mechanism of class 1 (glycosylhydrolase family 47) alpha-mannosidases involved in N-glycan processing and endoplasmic reticulum quality control (2005), J. Biol. Chem., 280, 16197-16207.
[Mora-Montes 2008a] Mora-Montes, H.M.; Lopez-Romero, E.; Zinker, S.; Ponce-Noyola, P.; Flores-Carreon, A. Conversion of alpha1,2-mannosidase E-I from Candida albicans to alpha1,2-mannosidase E-II by limited proteolysis (2008), Antonie van Leeuwenhoek, 93, 61-69.
[Hosokawa 2007] Hosokawa, N.; You, Z.; Tremblay, L.O.; Nagata, K.; Herscovics, A. Stimulation of ERAD of misfolded null Hong Kong alpha1-antitrypsin by Golgi alpha1,2-mannosidases (2007), Biochem. Biophys. Res. Commun., 362, 626-632.
[Mulakala 2007] Mulakala, C.; Nerinckx, W.; Reilly, P.J. The fate of beta-D-mannopyranose after its formation by endoplasmic reticulum alpha-(1-->2)-mannosidase I catalysis (2007), Carbohydr. Res., 342, 163-169.
[Mora-Montes 2006] Mora-Montes, H.M.; Lopez-Romero, E.; Zinker, S.; Ponce-Noyola, P.; Flores-Carreon, A. Purification of soluble alpha1,2-mannosidase from Candida albicans CAI-4 (2006), FEMS Microbiol. Lett., 256, 50-56.
[Mast 2006] Mast, S.W.; Moremen, K.W. Family 47 alpha-mannosidases in N-glycan processing (2006), Methods Enzymol., 415, 31-46.
[Cantu 2008] Cantu, D.; Nerinckx, W.; Reilly, P.J. Theory and computation show that Asp463 is the catalytic proton donor in human endoplasmic reticulum alpha-(1-->2)-mannosidase I (2008), Carbohydr. Res., 343, 2235-2242.
[Mora-Montes 2008b] Mora-Montes, H.M.; Lopez-Romero, E.; Zinker, S.; Ponce-Noyola, P.; Flores-Carreon, A. Heterologous expression and biochemical characterization of an alpha1,2-mannosidase encoded by the Candida albicans MNS1 gene (2008), Mem. Inst. Oswaldo Cruz, 103, 724-730.
[Mora-Montes 2008c] Mora-Montes, H.M.; Bader, O.; Lopez-Romero, E.; Zinker, S.; Ponce-Noyola, P.; Hube, B.; Gow, N.A.; Flores-Carreon, A. Kex2 protease converts the endoplasmic reticulum alpha1,2-mannosidase of Candida albicans into a soluble cytosolic form (2008), Microbiology, 154, 3782-3794.
[Hosokawa 2010] Hosokawa, N.; Tremblay, L.O.; Sleno, B.; Kamiya, Y.; Wada, I.; Nagata, K.; Kato, K.; Herscovics, A. EDEM1 accelerates the trimming of alpha1,2-linked mannose on the C branch of N-glycans (2010), Glycobiology, 20, 567-575.
[Pan 2009] Pan, S.; Huang, L.; McPherson, J.; Muzny, D.; Rouhani, F.; Brantly, M.; Gibbs, R.; Sifers, R.N. Single nucleotide polymorphism-mediated translational suppression of endoplasmic reticulum mannosidase I modifies the onset of end-stage liver disease in alpha1-antitrypsin deficiency (2009), Hepatology, 50, 275-281.
[Rafiq 2011] Rafiq, M.; Kuss, A.; Puettmann, L.; Noor, A.; Ramiah, A.; Ali, G.; Hu, H.; Kerio, N.; Xiang, Y.; Garshasbi, M.; et al Mutations in the alpha 1,2-mannosidase gene, MAN1B1, cause autosomal-recessive intellectual disability (2011), Am. J. Hum. Genet., 89, 176-182.
[Groisman 2011] Groisman, B.; Shenkman, M.; Ron, E.; Lederkremer, G.Z. Mannose trimming is required for delivery of a glycoprotein from EDEM1 to XTP3-B and to late endoplasmic reticulum-associated degradation steps (2011), J. Biol. Chem., 286, 1292-1300.
[Hosokawa 2009] Hosokawa, N.; Kamiya, Y.; Kamiya, D.; Kato, K.; Nagata, K. Human OS-9, a lectin required for glycoprotein ERAD, recognizes mannose-trimmed N-glycans (2009), J. Biol. Chem., 284, 17061-17068 .
[Termine 2009] Termine, D.J.; Moremen, K.W.; Sifers, R.N. The mammalian UPR boosts glycoprotein ERAD by suppressing the proteolytic downregulation of ER mannosidase I (2009), J. Cell Sci., 122, 976-984 .